Cell_killing
Type: phenotype
Organism: Homo sapiens
Identifier: SIGNOR-PH149

Curated causal relations that act on it:
- Membrane attack complex (complex: C5, C9, C8A, C8B, C8G, C7, C6) up-regulates Cell_killing (phenotype) (indirect).
  Evidence (PMID 30552328; in vitro): Our work provides a structural basis for understanding how β-pore forming proteins breach the membrane and reveals a mechanism for how MAC kills pathogens and regulates cell functions.
- thiocyanate (small molecule) up-regulates Cell_killing (phenotype) (indirect).
  Evidence (PMID 9922160; Homo sapiens, blood serum): Myeloperoxidase plays a fundamental role in oxidant production by neutrophils. The enzyme uses hydrogen peroxide to oxidize chloride (Cl-), bromide (Br-), iodide (I-), and the pseudohalide thiocyanate (SCN-) to their respective hypohalous acids.  Our results show that thiocyanate is an important substrate of myeloperoxidase in most environments and that hypothiocyanate is likely to contribute to leukocyte antimicrobial activity.